Integrated pathway map of flavonoid-related biosynthesis in Mirabilis himalaica
Pan-Plastome Evolution and Metabolite Variation Provide Insights to Conservation of the Tibetan Medicinal Plant Mirabilis himalaica. Yuxuan He, et al. Plants (Basel). 2026 Jun;15(11). PMC13259483, F7

Integrated pathway map of flavonoid-related biosynthesis in Mirabilis himalaica. Gene expression and metabolite accumulation patterns are displayed along the altitudinal gradient. Transcript abundance and metabolite levels were normalized using Z-score transformation prior to visualization
